long-chain fatty alcohol (Homo sapiens): relations recorded in HumanCyc
These relations were computed from reaction records, so a cited paper may support only one of the underlying steps.

long-chain fatty alcohol is used to produce coenzyme A(4-).
long-chain fatty alcohol reacts with long-chain fatty acyl-CoA.